epiberberine
Mus musculus, Comparative Toxicogenomics Database, MeSH C061432

Epiberberine analog results in decreased expression of protein:
- Tgfb1 (PMID 32745479)

Interactions in context:
- epiberberine analog inhibits the reaction [TGFB1 protein results in increased phosphorylation of SMAD2 protein] (PMID 32745479)
- epiberberine analog inhibits the reaction [TGFB1 protein results in increased phosphorylation of SMAD3 protein] (PMID 32745479)

Effects on cell and tissue processes:
- epiberberine analog results in increased negative regulation of protein localization to nucleus, in Mammary Glands, Animal, Tumor Cells, Cultured, Allografts (PMID 32745479)
- [epiberberine analog results in increased negative regulation of protein localization to nucleus] which affects the localization of SMAD3 protein modified form, in Mammary Glands, Animal, Tumor Cells, Cultured, Allografts (PMID 32745479)
